D-glycero-D-manno-heptose 7-phosphate biosynthesis in Roseiflexus sp. (strain RS-1)

Class: Carbohydrate biosynthesis

Sub-pathway: D-glycero-alpha-D-manno-heptose 7-phosphate and D-glycero-beta-D-manno-heptose 7-phosphate from sedoheptulose 7-phosphate
Step 1 of 1: Phosphoheptose isomerase, gene gmhA (RoseRS_2381), UniProt A5UVV6, EC 5.3.1.28
  2 D-sedoheptulose 7-phosphate = D-glycero-alpha-D-manno-heptose 7-phosphate + D-glycero-beta-D-manno-heptose 7-phosphate [RHEA:27489]
  Cofactors: Zn(2+)
  Location: Cytoplasm
  Function: Catalyzes the isomerization of sedoheptulose 7-phosphate in D-glycero-D-manno-heptose 7-phosphate.
  Evidence for the pathway: by sequence model
